AP-3 complex subunit mu
KEGG ortholog K12398
Symbol: AP3M

## Pathways
Lysosome (map04142)

## Functional classification
KEGG Orthology (KO) > Brite Hierarchies > Protein families: genetic information processing > Membrane trafficking
Membrane trafficking > Endosome - Lysosome transport > Others > AP-3 complex
Membrane trafficking > Endosome - Golgi transport > Others > AP-3 complex

## Genes in model organisms
Homo sapiens (human): AP3M2, AP3M1
Mus musculus (house mouse): Ap3m1, Ap3m2
Drosophila melanogaster (fruit fly): cm
Caenorhabditis elegans (nematode): apm-3
Saccharomyces cerevisiae (budding yeast): APM3
Arabidopsis thaliana (thale cress): ZIP4
Rattus norvegicus (rat): Ap3m2, Ap3m1
Danio rerio (zebrafish): ap3m1, ap3m2
Schizosaccharomyces pombe (fission yeast): apm3
Oryza sativa japonica (Japanese rice): 4338648

## References
Charette SJ et al. A role for adaptor protein-3 complex in the organization of the endocytic pathway in Dictyostelium. Traffic 7:1528-38 (2006) doi:10.1111/j.1600-0854.2006.00478.x
